Curated lipid reactions of one Homo sapiens enzyme (SwissLipids):

1. 11(S)-hydroxy-14(S),15(S)-epoxy-(5Z,8Z,12E)-eicosatrienoate + glutathione => (11S,15S)-dihydroxy-14(R)-S-glutathionyl-(5Z,8Z,12E)-eicosatrienoate (RHEA:50261)

The entry described above is GSTM2 (Glutathione S-transferase Mu 2, P28161), Homo sapiens.